Organism: Glycine max (Soybean) (Glycine hispida)

Member: Glycinol 4-dimethylallyltransferase, gene G4DT (Glyma10g44170), UniProt B9A1Q4, EC 2.5.1.36
  (6aS,11aS)-3,6a,9-trihydroxypterocarpan + dimethylallyl diphosphate = (6aS,11aS)-2-dimethylallyl-3,6a,9-trihydroxypterocarpan + diphosphate [RHEA:19345] PMID:19091879
  (6aS,11aS)-3,6a,9-trihydroxypterocarpan + dimethylallyl diphosphate = (6aS,11aS)-4-dimethylallyl-3,6a,9-trihydroxypterocarpan + diphosphate [RHEA:23184] PMID:19091879
  Cofactors: Mg(2+), Mn(2+), Co(2+)
  Location: Plastid, chloroplast membrane; Multi-pass membrane protein

Pathway: pterocarpan phytoalexin biosynthesis (phytoalexin biosynthesis) in Glycine max (Soybean) (Glycine hispida).
